The DUF3367 (DUF3367) Family (TC 9.B.144)

Transporter Classification Database family. Class 9: Incompletely Characterized Transport Systems; subclass 9.B: Putative transport proteins. Superfamily: Glycosyl/Acyl Transferase (GAT) Superfamily.

This family, of unknown function, consists of large proteins of greater than 500 aas with more than 12 TMSs. The family is of relatively moderate size, having representation in a limited number of bacterial and archaeal phyla. It may be a family of glycosyltransferases related to the known glycosyl transferase of family 9.B.142, but it may also be a family of peptidases related to 9.B.252.3.